# replication factor C subunit 1
KEGG ortholog K10754
Symbol: RFC1

Pathways
* DNA replication (map03030)
* Base excision repair (map03410)
* Nucleotide excision repair (map03420)
* Mismatch repair (map03430)

Diseases
* Cerebellar ataxia, neuropathy, and vestibular areflexia syndrome (H02366)

Functional classification
* KEGG Orthology (KO) > Brite Hierarchies > Protein families: genetic information processing > DNA replication proteins
* KEGG Orthology (KO) > Brite Hierarchies > Protein families: genetic information processing > DNA repair and recombination proteins
* DNA replication proteins > Eukaryotic type > DNA Replication Elongation Factors > RFC (replication factor C)
* DNA repair and recombination proteins > Eukaryotic type > SSBR (single strand breaks repair) > MMR (mismatch excision repair) > RFC (replication factor C)

Genes in model organisms
* Homo sapiens (human): RFC1
* Mus musculus (house mouse): Rfc1
* Drosophila melanogaster (fruit fly): Gnf1
* Caenorhabditis elegans (nematode): rfc-1
* Saccharomyces cerevisiae (budding yeast): RFC1
* Arabidopsis thaliana (thale cress): RFC1
* Rattus norvegicus (rat): Rfc1
* Danio rerio (zebrafish): rfc1
* Schizosaccharomyces pombe (fission yeast): rfc1
* Oryza sativa japonica (Japanese rice): OsRFC1

References
* Mossi R et al. Replication factor C interacts with the C-terminal side of proliferating cell nuclear antigen. J Biol Chem 272:1769-76 (1997) PMID:8999859
* Kim J et al. Contrasting effects of Elg1-RFC and Ctf18-RFC inactivation in the absence of fully functional RFC in fission yeast. Nucleic Acids Res 33:4078-89 (2005) doi:10.1093/nar/gki728
